Lidocaine (Local Anaesthetic) Metabolism Pathway
Source: PathBank, through Pathway Commons. Organism: Homo sapiens.
Pathway Commons derived these pairs by rule from the database's reactions. Any PMIDs belong to those reactions, and may not test the pair.

Network:
lidocaine is consumed under control of CYP1A2 [PMID 15447735]; CYP3A4 [PMID 15383492, 15447735, 15887009, 18846481].
3-Hydroxylidocaine is used to produce 3-Hydroxymonoethylglycinexylidide.
monoethylglycinexylidide is used to produce 2,6-dimethylaniline, 3-Hydroxymonoethylglycinexylidide, glycinexylidide.
2,6-dimethylaniline is used to produce 2-Amino-3-methylbenzoate, 4-hydroxy-2,6-dimethylaniline.
glycinexylidide is used to produce 2,6-dimethylaniline.
lidocaine is used to produce 2,6-dimethylaniline, 3-Hydroxylidocaine, formaldehyde, monoethylglycinexylidide.
CYP1A2 controls production of 3-Hydroxylidocaine, monoethylglycinexylidide; formaldehyde [PMID 8553685].
CYP3A4 controls production of 3-Hydroxylidocaine; formaldehyde [PMID 9586962]; monoethylglycinexylidide [PMID 15887009].

Genes (2): CYP1A2, CYP3A4
Small molecules (9): 2,6-dimethylaniline; 2-Amino-3-methylbenzoate; 3-Hydroxylidocaine; 3-Hydroxymonoethylglycinexylidide; 4-hydroxy-2,6-dimethylaniline; formaldehyde; glycinexylidide; lidocaine; monoethylglycinexylidide